2-chloro-4-nitroaniline
Rattus norvegicus, Comparative Toxicogenomics Database, MeSH C071396

2-chloro-4-nitroaniline affects the expression of mRNA:
- Nefh (PMID 22954530)
